MNXR200326: reaction in the MetaNetX namespace

Reaction: NADH (MNXM10) + 2-oxoglutarate (MNXM1368744) + H(+) (MNXM1) + L-arginine (MNXM739527) = D-nopaline (MNXM3248) + NAD(+) (MNXM8) + H2O (WATER)
Mass and charge balanced.
EC numbers: 1.5.1

The same reaction in each source database:
- MetaCyc RXN-23845: D-nopaline + H2O + NAD+ <= L-arginine + 2-oxoglutarate + NADH + H+
